EC 1.14.15.22: vitamin D 1,25-hydroxylase

Reaction catalysed:
- calciol + 2 reduced [2Fe-2S]-[ferredoxin] + O2 + 2 H(+) = calcidiol + 2 oxidized [2Fe-2S]-[ferredoxin] + H2O
- calcidiol + 2 reduced [2Fe-2S]-[ferredoxin] + O2 + 2 H(+) = calcitriol + 2 oxidized [2Fe-2S]-[ferredoxin] + H2O
Other names: CYP105A1
Comments:
- An enzyme found in the bacterium Streptomyces griseolus. cf. EC 1.14.14.24 and EC 1.14.15.18.
Class: Oxidoreductases (EC 1.-.-.-) > Acting on paired donors, with incorporation or reduction of molecular oxygen. The oxygen incorporated need not be derived from O2 (EC 1.14.-.-) > With reduced iron-sulfur protein as one donor, and incorporation of one atom of oxygen (EC 1.14.15.-)
Rhea reactions: calciol + 2 reduced [2Fe-2S]-[ferredoxin] + O2 + 2 H(+) = calcidiol + 2 oxidized [2Fe-2S]-[ferredoxin] + H2O (RHEA:50696); calcidiol + 2 reduced [2Fe-2S]-[ferredoxin] + O2 + 2 H(+) = calcitriol + 2 oxidized [2Fe-2S]-[ferredoxin] + H2O (RHEA:50700)
Cofactors recorded on its proteins: heme (1)

Swiss-Prot proteins (1 in 1 organisms):
- Streptomyces griseolus: cyp105A1 (P18326)
